Possible Homo sapiens genes, matched automatically to the figure's text: SAV1, MST1, LATS1, LATS2

Caption: A simplified illustration of HIPPO signaling pathway. The Hippo signaling pathway is mainly comprised of MST1/2, Sav1, LATS1/2, Mob, YAP and/or its paralog TAZ. When the Hippo pathway is “ON”, MST1/2 phosphorylates and activates LATS1/2, which in turn phosphorylates YAP/TAZ and inhibits YAP/TAZ activity, leading to YAP/TAZ cytoplasmic retention and binding to 14–3-3 proteins or proteasomal degradation. When the Hippo signaling pathway is “OFF”, MSAT1/2 and LATS1/2 are inactivated, the transcriptional coactivators YAP/TAZ cannot be phosphorylated by LATS1/2 and freely translocate to nucleus and bind to TEAD transcription factors, promoting the expression of downstream target genes, such as CTGF and CYR61, which are involved in growth, proliferation, and survival
Paper: The role of YAP/TAZ activity in cancer metabolic reprogramming. Xiaodong Zhang, et al. Mol Cancer. 2018;17:134. PMC6122186, Fig. 1
Pathway figure: Hippo signaling pathway
